Quinestrol
Organism: Homo sapiens

Receptors in cell-cell communication lists:
1. ESR1 (Estrogen receptor): listed by MetaLinksDB; metabolite binding; score 800; metabolite activation